# Isogloboside (Fuc)iGb3Cer

SwissLipids class SLM:000758328.
Synonyms: alpha-D-Gal-(1->3)-(alpha-L-Fuc-(1->2))-beta-D-Gal-(1->4)-beta-D-Glc-(1<->1')-ceramide
Parent class: Isogloboside
Formula: C28H47NO22R2
SMILES: [C@@H]1([C@@H]([C@H]([C@@H]([C@H](O1)CO)O[C@H]2[C@@H]([C@H]([C@H]([C@H](O2)CO)O)O[C@@H]3[C@@H]([C@H]([C@H]([C@H](O3)CO)O)O)O)O[C@H]4[C@H]([C@@H]([C@@H]([C@@H](O4)C)O)O)O)O)O)OC[C@@H]([C@@H](*)O)NC(=O)*
ChEBI: CHEBI:141196
Subclasses: Isogloboside (Fuc)iGb3Cer (d18:0); Isogloboside (Fuc)iGb3Cer (d18:1(4E)); Isogloboside (Fuc)iGb3Cer (t18:0)